MNXR191885: EX Glc aD

Reaction: alpha-D-glucose (MNXM1105027) [side 1] = alpha-D-glucose (MNXM1105027) [side 2]
Mass and charge balanced. Transport between compartments.

The same reaction in each source database:
- BiGG EX_Glc_aD_e (EX Glc aD): Alpha D-glucose [model boundary] = Alpha D-glucose [extracellular]
- ModelSEED rxn28570 (RXN0-1683.ce.maizeexp.ALPHA-GLUCOSE_ALPHA-GLUCOSE): alpha-D-Glucose [outside] = alpha-D-Glucose [inside]
- ModelSEED rxn31162 (TRANS-RXNBWI-115506.cd.maizeexp.ALPHA-GLUCOSE_ALPHA-GLUCOSE): alpha-D-Glucose [inside] = alpha-D-Glucose [outside]
- ModelSEED rxn32420 (TR_met123_c_m): alpha-D-Glucose [inside] = alpha-D-Glucose [outside]
